Compound: N-Methyl-2,3,7,8-tetramethoxy-5,6-dihydrobenzophenathridine-6-ethanoic acid
KEGG compound C12223

Properties:
* Formula: C24H25NO6
* Exact mass: 423.1682
* Mol weight: 423.4584

Cross-references:
* PubChem: 14368
* ChEBI: 31881
* NIKKAJI: J2.781.608H
